Target: PRKDC
Organism: Homo sapiens
Identifier: P78527
Protein name: DNA-dependent protein kinase catalytic subunit

Regulation collected from pathway and interaction resources:
1. ATM (Serine-protein kinase ATM) activates PRKDC [ACSN, HPRD, Kinexus, NetworKIN, PhosphoPoint, PhosphoSite, REACH, RLIMS-P, SIGNOR, SPIKE, Sparser, iPTMnet; PMID 11877377, 12607003, 15459660, 15964794, 16163361, 17303408, 21376743, 23847781, 10464290, 12186630, 15507430, 17570479, 12231622, 15677476, 16908529, 19103741, 19244120, 19549901, 24714417, 25818648, 31983282, 32868446, 34249431, 16822724, 17189255, 19535303, 19808981, 22230547, 22355272, 22923485, 24492479, 25224041, 25714019, 26553138, 26578593, 27568553, 27939942, 28107384, 28985363, 29088817, 31101667, 31164689, 32674014, 32832608, 32936912, 17525332]
2. H2AX (Histone H2AX) acts on PRKDC [ACSN, BioGRID, HINT; PMID 11850621, 11877377, 12607003, 15279786, 15459660, 15703371, 15964794, 16163361, 16531125, 16697054, 17303408, 17660363, 18006705, 18087292, 18583988, 18584027, 18590585, 18678890, 18809224, 19346677, 19473888, 19772495, 19793801, 19808869, 19847258, 20691907, 20723763, 21175350, 21300785, 21376743, 22743550, 23847781, 24050180, 7575488, 9407949, 9488723, 14627815, 20356835, 15613478, 18406329, 20085707, 22184063]
3. PRKDC (DNA-dependent protein kinase catalytic subunit) activates (majority of sources) or inhibits PRKDC [HINT, HPRD, HPRD-phos, Kinexus, PhosphoSite, SIGNOR, SPIKE, dbPTM, iPTMnet, phosphoELM; PMID 10750018, 20065038, 24220101, 25223785, 28154079, 33077952, 33854234, 34352203, 37256947, 37256950, 37311458, 12186630, 15302935, 16565220, 18077418, 18452278, 18669648, 18691976, 19415658, 19651622, 20068231, 10823961, 15258142, 15507430, 15677476, 17081983, 17158925, 12649176, 17189255, 19203584, 19808974, 24278431, 24687855, 26603896, 17353268, 12231622, 17525332, 19369195]
4. NBN (Nibrin) acts on PRKDC [ACSN, HPRD; PMID 11850621, 11877377, 12607003, 15279786, 15459660, 15703371, 15964794, 16163361, 16531125, 16697054, 17303408, 17660363, 18006705, 18087292, 18583988, 18584027, 18590585, 18678890, 18809224, 19346677, 19473888, 19772495, 19793801, 19808869, 19847258, 20691907, 20723763, 21175350, 21300785, 21376743, 22743550, 23847781, 24050180, 7575488, 9407949, 9488723, 15758953]
5. MRE11 (Double-strand break repair protein MRE11) acts on PRKDC [ACSN; PMID 11850621, 11877377, 12607003, 15279786, 15459660, 15703371, 15964794, 16163361, 16531125, 16697054, 17303408, 17660363, 18006705, 18087292, 18583988, 18584027, 18590585, 18678890, 18809224, 19346677, 19473888, 19772495, 19793801, 19808869, 19847258, 20691907, 20723763, 21175350, 21300785, 21376743, 22743550, 23847781, 24050180, 7575488, 9407949, 9488723]
6. RAD50 (DNA repair protein RAD50) acts on PRKDC [ACSN; PMID 11850621, 11877377, 12607003, 15279786, 15459660, 15703371, 15964794, 16163361, 16531125, 16697054, 17303408, 17660363, 18006705, 18087292, 18583988, 18584027, 18590585, 18678890, 18809224, 19346677, 19473888, 19772495, 19793801, 19808869, 19847258, 20691907, 20723763, 21175350, 21300785, 21376743, 22743550, 23847781, 24050180, 7575488, 9407949, 9488723]
7. XRCC5 (DNA repair protein Ku80) activates PRKDC [BioGRID, DIP, HINT, HPRD, InnateDB, IntAct, LMPID, Lit-BM-17, REACH, SPIKE, Wang; PMID 20023628, 28154079, 9312071, 10446239, 10750018, 15758953, 15941674, 17308091, 19303849, 20085707, 26496610, 28840859, 33077952, 33385326, 33854234, 34352203, 34936881, 35271311, 36604499, 37256947, 37256950, 37311458, 10207052, 24098118, 20711232, 12393188, 15520013, 16857680, 21679440, 22404984, 28329681, 18285803]
8. XRCC6 (DNA repair protein Ku70) activates PRKDC [BioGRID, DIP, HINT, HPRD, IntAct, SIGNOR, Wang; PMID 8422676, 10064605, 10750018, 15941674, 17308091, 19303849, 21575865, 26175416, 26496610, 28840859, 33077952, 33385326, 33854234, 34352203, 34936881, 35271311, 36604499, 37256947, 37256950, 37311458, 10446239, 11279128, 9312071, 20711232, 19133841]
9. ATR (Serine/threonine-protein kinase ATR) activates PRKDC [Kinexus, PhosphoSite, REACH, RLIMS-P, SIGNOR, SPIKE, Sparser, iPTMnet; PMID 12186630, 15507430, 22592045, 16908529, 22057367, 24500207, 28801308, 29309644, 32623318, 18077418]
10. CHEK1 (Serine/threonine-protein kinase Chk1) acts on PRKDC [ACSN; PMID 15459660, 15798197, 17102137, 17116885, 17296725, 17384638, 17582221, 18677104, 19793801, 21376743]
11. SNAI1 (Zinc finger protein SNAI1) acts on PRKDC [ACSN; PMID 15459660, 15798197, 17102137, 17116885, 17296725, 17384638, 17582221, 18677104, 19793801, 21376743]
12. DCLRE1C (Protein artemis) inhibits PRKDC [BioGRID, HINT, HPRD, IntAct, SPIKE, Wang; PMID 15936993, 11955432, 15456891, 16857680, 22529269, 33961781, 34936881, 35801871, 19398950]
13. CASP3 (Caspase-3) activates (majority of sources) or inhibits PRKDC [BioGRID, CA1, Cui2007, ELM, HINT, HPRD, SPIKE, Wang; PMID 8804412, 8798786, 8670824, 8642305, 12867423]
14. PPP6C (Serine/threonine-protein phosphatase 6 catalytic subunit) activates PRKDC [DEPOD, HINT, REACH, SIGNOR; PMID 19198648, 20065038, 24255178, 28330616, 24844881]
15. ABL1 (Tyrosine-protein kinase ABL1) inhibits PRKDC [HPRD, SPIKE; PMID 9312071, 15686624, 9109492, 9295282]
16. EGFR (Epidermal growth factor receptor) activates PRKDC [Lit-BM-17, SPIKE; PMID 23178489, 23956138, 18237807, 18789131]
17. PLK1 (Serine/threonine-protein kinase PLK1) activates PRKDC [PhosphoSite, REACH, RLIMS-P, SIGNOR, Sparser, iPTMnet; PMID 24844881, 32674014, 25550082, 25925375]
18. KAT5 (Histone acetyltransferase KAT5) activates PRKDC [SPIKE, Sparser; PMID 32832608, 16603769, 16904321]
19. AKT1 (RAC-alpha serine/threonine-protein kinase) acts on PRKDC [HINT, HPRD, PhosphoPoint; PMID 15262962, 15678105]
20. E2F4 (Transcription factor E2F4) activates PRKDC [ACSN, SPIKE; PMID 16135806, 18319725]
21. HSF1 (Heat shock factor protein 1) activates PRKDC [HPRD, SPIKE; PMID 9325337, 12919958]
22. MAPK8 (Mitogen-activated protein kinase 8) acts on PRKDC [HPRD, SPIKE; PMID 11749722, 16319174]
23. PIDD1 (PIDD1 alternative open reading frame protein) activates PRKDC [HINT, SPIKE; PMID 19203584, 29309644]
24. PIDD1 (p53-induced death domain-containing protein 1) activates PRKDC [HINT, SPIKE; PMID 19203584, 29309644]
25. PRKCD (Protein kinase C delta type) inhibits PRKDC [HPRD, PhosphoPoint, SPIKE; PMID 9774685, 19737086]
26. RNF144A (E3 ubiquitin-protein ligase RNF144A) inhibits PRKDC [BioGRID, SIGNOR; PMID 28450160, 24979766]
27. CSNK2A1 (Casein kinase II subunit alpha) activates (majority of sources) or inhibits PRKDC [SPIKE; PMID 20711232]
28. CTDSP1 (Carboxy-terminal domain RNA polymerase II polypeptide A small phosphatase 1) activates PRKDC [SIGNOR; PMID 32764831]
29. HINFP (Histone H4 transcription factor) activates PRKDC [SPIKE; PMID 17974976]
30. HOXB7 (Homeobox protein Hox-B7) activates PRKDC [SIGNOR, SPIKE; PMID 17308091]
31. LYN (Tyrosine-protein kinase Lyn) inhibits PRKDC [HPRD, SIGNOR; PMID 9748231]
32. PPP5C (Serine/threonine-protein phosphatase 5) inhibits PRKDC [SPIKE; PMID 14734805]
33. RET (Proto-oncogene tyrosine-protein kinase receptor Ret) activates PRKDC [REACH, SIGNOR; PMID 26065416]
34. WRN (Bifunctional 3'-5' exonuclease/ATP-dependent helicase WRN) activates PRKDC [HPRD, Wang; PMID 11889123]
35. XRCC5+XRCC6 complex activates PRKDC [SPIKE; PMID 17963495]
36. Signalling regulators without a cited paper, each acts on PRKDC: AURKB [PhosphoSite, iPTMnet]
37. FOSB+JUN complex induces transcription of PRKDC [ExTRI, NTNU.Curated; PMID 24136149]
38. FOSB+JUNB complex induces transcription of PRKDC [ExTRI, NTNU.Curated; PMID 24136149]
39. FOSB+JUND complex induces transcription of PRKDC [ExTRI, NTNU.Curated; PMID 24136149]
40. FOSL1+JUN complex induces transcription of PRKDC [ExTRI, NTNU.Curated; PMID 24136149]
41. FOSL1+JUNB complex induces transcription of PRKDC [ExTRI, NTNU.Curated; PMID 24136149]
42. FOSL1+JUND complex induces transcription of PRKDC [ExTRI, NTNU.Curated; PMID 24136149]
43. FOSL2+JUN complex induces transcription of PRKDC [ExTRI, NTNU.Curated; PMID 24136149]
44. FOSL2+JUNB complex induces transcription of PRKDC [ExTRI, NTNU.Curated; PMID 24136149]
45. FOSL2+JUND complex induces transcription of PRKDC [ExTRI, NTNU.Curated; PMID 24136149]
46. FOS+JUN complex induces transcription of PRKDC [ExTRI, NTNU.Curated; PMID 24136149]
47. FOS+JUNB complex induces transcription of PRKDC [ExTRI, NTNU.Curated; PMID 24136149]
48. FOS+JUND complex induces transcription of PRKDC [ExTRI, NTNU.Curated; PMID 24136149]
49. FOXP3 (Forkhead box protein P3) regulates transcription of PRKDC [HTRIdb; PMID 20554955]
50. JUN complex induces transcription of PRKDC [ExTRI, NTNU.Curated; PMID 24136149]
51. JUN (Transcription factor Jun) induces transcription of PRKDC [NTNU.Curated; PMID 24136149]
52. JUNB complex induces transcription of PRKDC [ExTRI, NTNU.Curated; PMID 24136149]
53. JUNB+JUND complex induces transcription of PRKDC [ExTRI, NTNU.Curated; PMID 24136149]
54. JUND complex induces transcription of PRKDC [ExTRI, NTNU.Curated; PMID 24136149]
55. JUN+JUNB complex induces transcription of PRKDC [ExTRI, NTNU.Curated; PMID 24136149]
56. JUN+JUND complex induces transcription of PRKDC [ExTRI, NTNU.Curated; PMID 24136149]
57. MYC (Myc proto-oncogene protein) induces transcription of PRKDC [DoRothEA-A, HTRI, HTRIdb, ReMap, RegNetwork, TRED, DoRothEA confidence A; PMID 12695333]
58. Transcription factors without a cited paper, each regulates transcription of PRKDC: E2F1 [ENCODE-proximal, PAZAR, ReMap, RegNetwork, TRED, DoRothEA confidence A]; E2F4 [ENCODE-proximal, ReMap, RegNetwork, TRED, DoRothEA confidence B]
59. hsa-miR-101* targets the mRNA of PRKDC [miRTarBase, miRecords; PMID 20617180]
60. hsa-miR-101-3p targets the mRNA of PRKDC [miRTarBase; PMID 33226571]
61. hsa-miR-218 targets the mRNA of PRKDC [miRTarBase; PMID 33759399]
62. Phosphorylation at Ser511 by AURKB [PhosphoSite]
63. Phosphorylation at Ser2056 by PRKDC [KEA, PhosphoSite, REACH, RLIMS-P, SIGNOR, Sparser, phosphoELM; PMID 15677476, 16567133, 16603769, 17189255, 18559621, 18957425, 19071136, 19893054, 20065038, 20205745, 20617180, 20824055, 21083655, 21188139, 21567185, 21576354, 21679440, 22404984, 23337116, 23897887, 24282534, 24371269, 24714417, 24844881, 25223785, 25332688, 25749521, 26065416, 26221070, 26578593, 26716839, 26922091, 27248324, 29088817, 31101667, 32868446]; RET [REACH, SIGNOR; PMID 26065416]
64. Phosphorylation at Thr2609 by ATM [KEA, PhosphoSite, REACH, RLIMS-P, SIGNOR, Sparser; PMID 15507430, 16822724, 17189255, 19535303, 19808981, 22230547, 22355272, 22923485, 24492479, 25224041, 25714019, 26553138, 26578593, 27568553, 27939942, 28107384, 28985363, 29088817, 31164689, 32832608, 32936912]; PRKDC [HPRD, KEA, PhosphoSite, REACH, RLIMS-P, SIGNOR, Sparser, phosphoELM; PMID 12186630, 16565220, 18077418, 18691976, 19651622, 15258142, 15302935, 15507430, 15677476, 12231622, 16874298, 17189255, 19893054, 24021630, 24844881, 25223785, 26460618, 28107384, 32868446]; ATR [KEA, PhosphoSite, REACH, RLIMS-P, SIGNOR, Sparser; PMID 15507430, 16908529, 22057367, 24500207, 28801308, 29309644, 32623318]; EGFR [PhosphoSite]
65. Phosphorylation at Ser2612 by PRKDC [HPRD, KEA, PhosphoSite, RLIMS-P, SIGNOR, phosphoELM; PMID 12186630, 16565220, 18077418, 19415658, 19651622, 15258142, 15302935, 15677476, 25223785]; ATM [KEA, PhosphoSite; PMID 12186630]; ATR [KEA, PhosphoSite; PMID 12186630]
66. Phosphorylation at Thr2620 by PRKDC [HPRD, KEA, SIGNOR, phosphoELM; PMID 12186630, 15258142, 15677476]
67. Phosphorylation at Ser2624 by PRKDC [HPRD, KEA, RLIMS-P, SIGNOR; PMID 12186630, 15258142, 15677476, 19893054, 27187356]
68. Phosphorylation at Thr2638 by PRKDC [HPRD, KEA, PhosphoSite, SIGNOR, phosphoELM; PMID 12186630, 16565220, 18077418, 15258142, 15302935, 15677476]; ATM [KEA, PhosphoSite; PMID 12186630, 17570479]
69. Phosphorylation at Thr2647 by PRKDC [HPRD, KEA, PhosphoSite, RLIMS-P, SIGNOR, phosphoELM; PMID 12186630, 16565220, 18077418, 15258142, 15302935, 15677476, 12649176, 19103741, 22592045, 24844881]; ATM [KEA, PhosphoSite, REACH, Sparser; PMID 12186630, 27939942, 31164689, 32832608]; ATR [KEA, PhosphoSite; PMID 12186630]
70. Phosphorylation at Ser3205 by PRKDC [HPRD, KEA, PhosphoSite, RLIMS-P, SIGNOR; PMID 15302935, 18452278, 18669648, 18691976, 20068231, 12186630, 15258142, 15677476, 17081983, 24844881]; PLK1 [PhosphoSite, REACH, RLIMS-P, SIGNOR, Sparser; PMID 24844881, 25550082, 25925375]; ATM [PhosphoSite, Sparser; PMID 32674014]
71. Phosphorylation at Thr3950 by PRKDC [KEA, PhosphoSite, RLIMS-P, SIGNOR; PMID 17158925, 17189255, 24844881]
72. Binding partners, no direction known: ATG101 [SPIKE; PMID 20562859]; ATG13 [SPIKE; PMID 20562859]; CCNT2 [SPIKE; PMID 21214942]; MAP2K4 [SPIKE; PMID 16319174]; MKNK1 [SPIKE; PMID 20936779]; TELO2 [SPIKE; PMID 18160036]; TELO2+TTI1 [SPIKE; PMID 20810650]; TTI1 [HINT, SPIKE; PMID 20371770, 20810650, 20427287]

Intercellular roles and location: intracellular, receptor
SIGNOR pathways: Cell cycle: G2/M phase transition